Sturrock2015 - glioma growth (BioModels BIOMD0000000801)

Organism: Homo sapiens
Publication: PMID 26073722
Annotated as: EFO:0005543, GO:0002418

The paper describes a model of glioma. Created by COPASI 4.26 (Build 213)
This model is described in the article: A mathematical model of pre-diagnostic glioma growth Marc Sturrock, Wenrui Hao, Judith Schwartzbaum, Grzegorz A. Rempala J Theor Biol. 2015 September 7; 380: 299–308
Abstract: Due to their location, the malignant gliomas of the brain in humans are very difficult to treat in advanced stages. Blood-based biomarkers for glioma are needed for more accurate evaluation of treatment response as well as early diagnosis. However, biomarker research in primary brain tumors is challenging given their relative rarity and genetic diversity. It is further complicated by variations in the permeability of the blood brain barrier that affects the amount of marker released into the bloodstream. Inspired by recent temporal data indicating a possible decrease in serum glucose levels in patients with gliomas yet to be diagnosed, we present an ordinary differential equation model to capture early stage glioma growth. The model contains glioma-glucose-immune interactions and poses a potential mechanism by which this glucose drop can be explained. We present numerical simulations, parameter sensitivity analysis, linear stability analysis and a numerical experiment whereby we show how a dormant glioma can become malignant.

Compartments: tme (size 1) NCIT:C94498

Species
- T: initial 0.14; BTO:0000526. tumor cell g/ml 0.14/0.0498/0
- B: initial 0.000392; CHEBI:17234. brain glucose g/ml 3.92e-4/8.28e-4/8.45e-4
- I: initial 0.000284; CL:0000738. immune cell g/ml 2.84e-4/0.016/0.061
- S: initial 0.000439; CHEBI:17234. glucose in serum g/ml 4.39e-4/8,86e-4/8.81e-4

Reactions
1. tumor growth: (nothing) => T
   modifier: B (raises the rate)
   rate = tme * tg(at, B, T, kt)
   GO:0008283
2. tumor death: T => (nothing)
   rate = tme * dt * T
   GO:0008219
3. tumor immune: T => (nothing)
   modifier: I (raises the rate)
   rate = tme * _1mod(dti, I, T)
   GO:0008219
4. glucose b-s: B => S
   rate = tme * ao * B
5. glioma consumption: B => (nothing)
   modifier: T (raises the rate)
   rate = tme * _1mod(dto, T, B)
   GO:0046323
6. glucose consumption-b: B => (nothing)
   modifier: I
   rate = tme * gcb(do, as, v, I, B)
   GO:0046323
7. immune growth: (nothing) => I
   modifier: B
   rate = tme * ig(as, v, I, B)
   GO:0008283
8. immune recruitment: (nothing) => I
   modifier: T (raises the rate)
   rate = tme * ir(ati, T, I)
   GO:0008283
9. immune cell death: I => (nothing)
   rate = tme * di * I
   GO:0008219
10. glioma response: I => (nothing)
   modifier: T (raises the rate)
   rate = tme * _1mod(dtt, T, I)
   GO:0008219
11. glucose intake: (nothing) => S
   rate = tme * Constant_flux__irreversible(F)
   =F or F2
12. glucose consumption-s: S => (nothing)
   rate = tme * do * S
   GO:0046323
13. glucose s-b: S => B
   rate = tme * ao * S

Rules and equations
- c = {{2 if time < 4745; otherwise 1} if 1095 < time; otherwise 1}
- F = {oo * sin(6 * pi * time) if omin < oo * sin(6 * pi * time); otherwise omin}
- F2 = {oo * sin(6 * pi * time) * c if omin < oo * sin(6 * pi * time) * c; otherwise omin}

Functions
- Constant_flux__irreversible(v) = v
- ir(ati, T, I) = ati * T * I
- _1mod(d, mod, sub) = d * mod * sub
- tg(at, B, T, kt) = at * B * T * (1 - T / kt)
- ig(as, v, I, B) = as * (v + I) * B
- gcb(do, as, v, I, B) = (do + as * (v + I)) * B

Parameters
at = 1.575 1/d; kt = 2 1; dti = 0.072 1/d; ati = 0.0003 1/d; dt = 0.0001 1/d; di = 0.01 1/d; as = 0.7 1/d; v = 0.7 1; dto = 1 1/d; ao = 20 1/d; omin = 0.0008 1; oo = 0.0016 1
do = 0.01 1/d; dtt = 0.72 1/d